Reaction: androsterone 3-glucosiduronic acid (MNXM1103774) [side 1] + H(+) (MNXM1) [side 2] + ADP (MNXM40333) [side 2] + phosphate (MNXM9) [side 2] = androsterone 3-glucosiduronic acid (MNXM1103774) [side 2] + ATP (MNXM3) [side 2] + H2O (WATER) [side 2]
Mass and charge balanced. Transport between compartments.

The same reaction in each source database:
- BiGG: ADP C10H12N5O10P2 [cytosol] + H+ [cytosol] + Phosphate [cytosol] + Androsterone glucuronide [extracellular] = ATP C10H12N5O13P3 [cytosol] + H2O H2O [cytosol] + Androsterone glucuronide [cytosol]
- VMH: Water [cytosol] + ATP [cytosol] + androsterone 3-glucosiduronic acid [cytosol] => h [cytosol] + ADP [cytosol] + hydrogenphosphate [cytosol] + androsterone 3-glucosiduronic acid [extracellular]

Names: Glucuronidated compound transport

Source identifiers: BiGG ANDRSTRNGLCte, VMH ANDRSTRNGLCte
MetaNetX MNXR95836
